Variant SLC6A20 affecting neurotransmitter transport contributes towards hyperglycinuria (HG) and iminoglycinuria (IG)

Organism: Homo sapiens
Source: Reactome R-HSA-5619101

SLC6A20 encodes the sodium- and chloride-dependent transporter SIT1 and mediates the sodium-dependent uptake of imino acids such as L-proline, N-methyl-L-proline and pipecolate as well as N-methylated amino acids and glycine (Broer & Gether 2012, Schweikhard & Ziegler 2012). The human protein is expressed in the intestine and kidney. A common SNP in the SLC6A20 gene, a 596C-T transition that results in a thr199-to-met (T199M) substitution can contribute towards iminoglycinuria (IG; MIM:242600) or hyperglycinuria (HG; MIM:138500) (Broer et al. 2008). Overall, mutations in SLC36A2 together with polymorphisms in the modifiers SLC6A20, SLC6A18, and SLC6A19 constitute the genetic basis for these phenotypes.
Evidence (PubMed): 22519513, 23177982, 19033659

Parent pathway: SLC transporter disorders

Steps:

Step 1. Variant SLC6A20 does not cotransport L-Pro, Na+ from extracellulare region to cytosol
Failed reaction: it does not take place, and no products form. Normal inputs: Na+ + L-Pro
Takes place in: extracellular region
Defective catalyst: SLC6A20 T199M [plasma membrane], lacking its normal amino acid transmembrane transporter activity
SLC6A20 encodes the sodium- and chloride-dependent transporter SIT1 and mediates the sodium-dependent uptake of imino acids such as L-proline, N-methyl-L-proline and pipecolate as well as N-methylated amino acids and glycine. The human protein is expressed in the intestine and kidney. A common SNP in the SLC6A20 gene, a 596C-T transition that results in a thr199-to-met (T199M) substitution can contribute towards iminoglycinuria (IG; MIM:242600) or hyperglycinuria (HG; MIM:138500) (Broer et al. 2008).
Where:
  L-Pro = L-proline zwitterion
Evidence (PubMed): 19033659

Genes (1): SLC6A20